phenylamil
Sus scrofa, Comparative Toxicogenomics Database, MeSH C047088

Phenylamil binds to protein:
- AOC1 (PMID 8144586)
